Reaction catalysed:
- an alpha-L-fucosyl-(1->2)-beta-D-galactosyl derivative + UDP-N-acetyl-alpha-D-galactosamine = an N-acetyl-alpha-D-galactosaminyl-(1->3)-[alpha-L-fucosyl-(1->2)]-beta-D-galactosyl derivative + UDP + H(+)
Rhea reactions: an alpha-L-fucosyl-(1->2)-beta-D-galactosyl derivative + UDP-N-acetyl-alpha-D-galactosamine = an N-acetyl-alpha-D-galactosaminyl-(1->3)-[alpha-L-fucosyl-(1->2)]-beta-D-galactosyl derivative + UDP + H(+) (RHEA:19021)
Cofactors recorded on its proteins: Mn(2+) (4)
Pathways recorded on its proteins:
- Protein modification; protein glycosylation (4)

Swiss-Prot proteins (4 in 3 organisms):
- Homo sapiens (Human): ABO (P16442)
- Mus musculus (Mouse): Abo (P38649)
- Rattus norvegicus (Rat): Abo (Q9ET32), Abo2 (Q8CFC4)

This is EC 2.4.1.40, glycoprotein-fucosylgalactoside alpha-N-acetylgalactosaminyltransferase.
Other names: A transferase; fucosylgalactose alpha-N-acetylgalactosaminyltransferase; fucosylglycoprotein alpha-N-acetylgalactosaminyltransferase; histo-blood group A acetylgalactosaminyltransferase; histo-blood group A transferase
Class: Transferases (EC 2.-.-.-) > Glycosyltransferases (EC 2.4.-.-) > Hexosyltransferases (EC 2.4.1.-)
Comments:
- Acts on blood group substance H.
- Can use a number of 2-fucosyl-galactosides as acceptors.
